Non-Canonical CRL4A/4BCDT2 Interacts with RAD18 to Modulate Post Replication Repair and Cell Survival
Non-Canonical CRL4A/4BCDT2 Interacts with RAD18 to Modulate Post Replication Repair and Cell Survival. Sarah Sertic, et al. PLoS One. 2013;8(3):e60000. PMC3612035, Figure 7

CSN-CRL4A/4BCDT2 is required in two different steps of the DNA replication during a normal cell cycle. (A) At the G1/S transition CSN-CRL4A/4BCDT2 is required to prevent DNA origins re-firing by means of a variety of molecular mechanisms. Failure to do so causes DNA re-replication, DSBs and ATM signaling activation. Eventually, DSBs are repaired and cells with re-replicated DNA re-enter the cell cycle and divide. Mitosis of cells with re-replicated DNA causes chromosomal aberrations that may drive tumorigenesis. Following origins firing, replication-linked DNA damage activates regulative loops between the ATR- dependent checkpoint and PRR. Inactivation of this pathway causes permanent replication stress, ATR hyper-signaling and eventually apoptosis. The relevance of this pathway makes it a pharmacological target to potentially induce replication stress and apoptosis in cancer cells. (B) CSN-CRL4A/4BCDT2 regulates RAD18 recruitment to chromatin, possible in cooperation with Spartan, in a feed-forward loop leading to the amplification of PCNA ubiquitylation and consequent error-free and error-prone TLS. CSN-CRL4A/4BCDT2 may also contributes to the amplification of PCNA ubiquitylation by directly mono-ubiquitylating PCNA.

Possible Homo sapiens genes, matched automatically to the figure's text: RAD18, HLTF, CDT1, ATM, ATR, PCNA
